Category: Glomerulus
Organism: Homo sapiens
Source: UniProt tissue, tissue

Members (5):
1. ANLN, MUC20, MYO1E, SETX, SLC36A2